MetaCyc pathway: 6,7,4'-trihydroxyisoflavone biosynthesis

5 reactions in ModelSEED biochemistry, ordered through shared intermediates.

1. rxn07525 | R07711 | NADPH + O2 + H+ + Liquiritigenin => H2O + NADP + 6,7,4'-Trihydroxyflavanone | EC 1.14.13.-
2. rxn07529 | 6,7,4'-trihydroxyflavanone,NADPH:oxygen oxidoreductase (isoflavanone-forming) | NADPH + O2 + H+ + 6,7,4'-Trihydroxyflavanone => H2O + NADP + 2,6,7,4'-Tetrahydroxyisoflavanone | EC 1.14.13.-, 1.14.13.86
3. rxn07530 | R07716 | 2,6,7,4'-Tetrahydroxyisoflavanone => H2O + H+ + 6-Hydroxydaidzein | EC 4.2.1.-
4. rxn40621 | unnamed reaction | O2 + Liquiritigenin + Reduced flavin <=> H2O + H+ + Flavin + 6,7,4'-Trihydroxyflavanone
5. rxn46584 | unnamed reaction | O2 + 6,7,4'-Trihydroxyflavanone + Reduced flavin <=> H2O + H+ + Flavin + 2,6,7,4'-Tetrahydroxyisoflavanone

Classes: Isoflavonoid Biosynthesis; Flavonoid Biosynthesis; Phenylpropanoid Derivative Biosynthesis; Secondary Metabolite Biosynthesis